Protein lipoylation via exogenous pathway in Cronobacter sakazakii (strain ATCC BAA-894) (Enterobacter sakazakii)

Class: Protein modification

Sub-pathway: protein N(6)-(lipoyl)lysine from lipoate
Step 1 of 2: Lipoate-protein ligase A, gene lplA (ESA_03366), UniProt A7MIG6, EC 6.3.1.20
  L-lysyl-[lipoyl-carrier protein] + (R)-lipoate + ATP = N(6)-[(R)-lipoyl]-L-lysyl-[lipoyl-carrier protein] + AMP + diphosphate + H(+) [RHEA:49288]
  Location: Cytoplasm
  Evidence for the pathway: by sequence model
Step 2 of 2: Lipoate-protein ligase A, gene lplA (ESA_03366), UniProt A7MIG6, EC 6.3.1.20
  L-lysyl-[lipoyl-carrier protein] + (R)-lipoate + ATP = N(6)-[(R)-lipoyl]-L-lysyl-[lipoyl-carrier protein] + AMP + diphosphate + H(+) [RHEA:49288]
  Location: Cytoplasm
  Evidence for the pathway: by sequence model
